MNXR112449: 5alpha-pregnane-3alpha,20alpha-diol:NADP+ oxidoreductase (A-specific)

Reaction: 3alpha,20alpha-dihydroxy-5alpha-pregnane (MNXM163216) + NADP(+) (MNXM5) = 20alpha-hydroxy-5alpha-pregnane-3-one (MNXM164167) + H(+) (MNXM1) + NADPH (MNXM738702)
Mass and charge balanced.
EC numbers: 1.1.1.209 (3(or 17)alpha-hydroxysteroid dehydrogenase); 1.1.1.213 (3alpha-hydroxysteroid dehydrogenase (Re-specific)); 1.1.1.357 (3alpha-hydroxysteroid 3-dehydrogenase)

The same reaction in each source database:
- KEGG R08960 (5alpha-pregnane-3alpha,20alpha-diol:NADP+ oxidoreductase (A-specific)): 5alpha-Pregnan-20alpha-ol-3-one + NADPH + H+ <=> 5alpha-Pregnane-3alpha,20alpha-diol + NADP+
- SABIO-RK 13064: NADP+ + 5alpha-Pregnan-3alpha,20alpha-diol = H+ + NADPH + 20alpha-Hydroxy-5alpha-pregnan-3-one
- ModelSEED rxn14375 (5alpha-pregnane-3alpha,20alpha-diol:NADP+ oxidoreductase (A-specific); 5alpha-pregnane-3alpha,20alpha-diol:NADP+ oxidoreductase(A-specific); R08960): NADPH + H+ + Allopregnan-20alpha-ol-3-one = NADP + Allopregnane-3alpha,20alpha-diol
